OLIG2
Type: protein
Organism: Homo sapiens
Identifier: Q13516
Protein name: Oligodendrocyte transcription factor 2

Curated causal relations that act on it:
1. OLIG1 (Oligodendrocyte transcription factor 1) up-regulates OLIG2 (indirect).
  Evidence (PMID 25206819; Homo sapiens, neuron): During central nervous system development, olig1 assists olig2 in formation of the motor neuron progenitor domain (pmn), the area responsible for generation of motor neurons and oligodendrocytes
2. GLI2 (Transcription activator GLI2) up-regulates the quantity of OLIG2 by transcriptional regulation (indirect).
  Evidence (NBK6142; Homo sapiens): Therefore, Gli2 activity regulates the late phase of Olig2 gene expression in the ventral neuroepithelium and its subsequent production of OPC cells.